Curated lipid reactions of one Homo sapiens enzyme (SwissLipids):

- ATP + (E)-hexadec-2-enoate + CoA => AMP + (2E)-hexadecenoyl-CoA + diphosphate [RHEA:36140]
- Fatty acids <= Fatty acids [RHEA:38881]
- CoA + ATP + hexadecanoate => hexadecanoyl-CoA + diphosphate + AMP [RHEA:30752]
- ATP + tetracosanoate + CoA => diphosphate + AMP + tetracosanoyl-CoA [RHEA:33640]

Together, these records describe SLC27A2 (Long-chain fatty acid transport protein 2, O14975), Homo sapiens.